tln1 (ZFIN:ZDB-GENE-031002-48)
GO-CAM causal activity model. Organism: Danio rerio.

Annotated activities:
- tln1 acts causally upstream of or within cardiac muscle cell development [mutant phenotype: PMID 26310270]
- tln1 acts causally upstream of or within sarcomere organization [mutant phenotype: PMID 26310270]
- tln1 acts causally upstream of or within embryonic viscerocranium morphogenesis [mutant phenotype: PMID 29707441]
- tln1 acts causally upstream of or within neural crest cell differentiation [mutant phenotype: PMID 29707441]
- tln1 acts causally upstream of or within closure of optic fissure [mutant phenotype: PMID 27634568]
- tln1 acts causally upstream of or within skeletal muscle tissue development [mutant phenotype: PMID 29707441]